DUMP biosynthesis in Brucella canis (strain ATCC 23365 / NCTC 10854 / RM-666)

Class: Pyrimidine metabolism

Sub-pathway: dUMP from dCTP (dUTP route)
Step 2 of 2: Deoxyuridine 5'-triphosphate nucleotidohydrolase, gene dut (BCAN_A1713), UniProt A9M7H5, EC 3.6.1.23
  dUTP + H2O = dUMP + diphosphate + H(+) [RHEA:10248]
  Cofactors: Mg(2+)
  Function: This enzyme is involved in nucleotide metabolism: it produces dUMP, the immediate precursor of thymidine nucleotides and it decreases the intracellular concentration of dUTP so that uracil cannot be incorporated into DNA.
  Evidence for the pathway: by sequence model
